L-carnitine biosynthesis

Organism: Mus musculus
Source: MouseCyc (gene list; steps from MetaCyc)

Identifier: PWY-6100
Synonyms: (R)-carnitine biosynthesis
Pathway class: Metabolic Regulator Biosynthesis
Expected taxonomic range: Eukaryota
Key reactions: trimethyllysine dioxygenase
References: PMID 17910757, 17988884, 9830124, 12191705, 15099582, 627563, 144128, 15363636, 16707092, 17944936, 11802770

Summary (from the reference record of this pathway):
General Background

L-carnitine is a zwitterionic, quaternary amine carboxylate. It has essential roles in intermediary metabolism including energy metabolism, hormonal action and stress adaptation. It is present in animals, plants and microorganisms. Its biosynthetic pathway has been characterized in mammals (reviewed in [PMID 11802770] and fungi [PMID 144128]. Its physiological role in plants is beginning to be determined [PMID 17988884]. Its physiological role in bacteria is unknown, although it serves as a nutrient, or as an osmolyte (in [PMID 15099582]. Several bacterial carnitine degradation pathways have been characterized (see L-carnitine degradation I L-carnitine degradation II and L-carnitine degradation III. L-carnitine is used in pharmaceutical and nutritional preparations and methods have been described for its production and separation from its D-carnitine enantiomer [PMID 12191705, 9830124] and reviewed in [PMID 17910757].

In mammals carnitine is obtained both by endogenous biosynthesis and in the diet. Its homeostasis is also maintained by re-absorption in the kidney. The best characterized role of carnitine is in aiding the transport of activated, long-chain fatty acids into mitochondria for β-oxidation (see mitochondrial L-carnitine shuttle). It also transfers products of peroxisomal β-oxidation into mitochondria for oxidation in the TCA cycle (see TCA cycle II (plants and fungi)). Other functions include modulation of acyl-CoA/CoA ratios, energy storage as acetylcarnitine, and excretion of poorly metabolized acyl groups as carnitine esters (reviewed in [PMID 11802770]).

About This Pathway

L-carnitine is biosynthesized from N6,N6,N6-trimethyl-L-lysine, a compound generated post-translationally via methylation of protein L-lysine residues in a S-adenosyl-methionine-dependent reaction. Proteins modified in this way include calmodulin, myosin, actin, cytochrome C and histones. When these proteins are degraded in lysosomes, N6,N6,N6-trimethyl-L-lysine is released. The rate of carnitine biosynthesis depends upon the availability of N6,N6,N6-trimethyl-L-lysine in the mitochondrial matrix at the site of ε-N-trimethyllysine hydroxylase activity. A transport system for this substrate and the product 3-hydroxy-N6,N6,N6-trimethyl-L-lysine has been postulated [PMID 17944936]. Reviewed in [PMID 11802770] and [PMID 15363636].

The pathway involves C3 hydroxylation of N6,N6,N6-trimethyl-L-lysine by an enzyme found in kidney, liver, heart, muscle and brain mitochondria. L-ascorbate (vitamin C) is required to maintain the iron cofactor of this enzyme in the ferrous state. A cytosolic aldolase located in liver and various other tissues then produces 4-trimethylammoniobutanal. It has been suggested that this enzyme is identical to cytosolic serine hydroxymethyltransferase (EC 2.1.2.1), but this has not been confirmed (reviewed in [PMID 11802770]. After dehydrogenation to γ-butyrobetaine in the cytosol, this compound enters the circulation and is actively transported primarily into the kidney and liver. In these organs a cytosolic enzyme hydroxylates this compound at C3 to produce L-carnitine. In this reaction, L-ascorbate is again required to maintain the ferrous iron cofactor. L-carnitine enters the circulation and is taken up by other tissues via active, sodium-dependent transporters (reviewed in [PMID 15363636]).

Steps:
1. N6,N6,N6-trimethyl-L-lysine + 2-oxoglutarate + dioxygen => 3-hydroxy-N6,N6,N6-trimethyl-L-lysine + succinate + CO2 (EC 1.14.11.8; TRIMETHYLLYSINE-DIOXYGENASE-RXN)
2. 3-hydroxy-N6,N6,N6-trimethyl-L-lysine => 4-trimethylammoniobutanal + glycine (RXN-9896)
3. 4-trimethylammoniobutanal + NAD+ + H2O <=> γ-butyrobetaine + NADH + 2 H+ (EC 1.2.1.47; 1.2.1.47-RXN)
4. γ-butyrobetaine + 2-oxoglutarate + dioxygen => L-carnitine + succinate + CO2 (EC 1.14.11.1; 1.14.11.1-RXN)

Genes (4): Tmlhe, Shmt2, Aldh9a1, Bbox1
